Strategies for rejuvenation or elimination of senescent cells
A β-galactosidase kiss of death for senescent cells. Xiaoqian Liu, et al. Cell Res. 2020 Jul;30(7):556-557. PMC7343775, F1

a Schematic diagram of strategies that rejuvenate or eliminate senescent cells via modulation of metabolic pathways and epigenetic reprogramming to a younger state, or induction of apoptosis, respectively. b Processing of the prodrug SSK1 by lysosomal β-gal into a cytotoxic compound elicits activation of the p38 MAPK apoptotic pathway and clearance of senescent cells.

Candidate Homo sapiens genes, from OCR of the figure and alias matching: AIMP2, BUB1B, MAPK1, MAPK3, MAPK11, MAPK12, MAPK13, MAPK14, MAPK8, MAPK9, MAPK10, CRK, GRAP2, AHSA1, POLDIP2
